Organism: Homo sapiens
General function: Involved in signal transduction
Specific function: Arrestin is one of the major proteins of the ros (retinal rod outer segments); it binds to photoactivated- phosphorylated rhodopsin, thereby apparently preventing the transducin-mediated activation of phosphodiesterase
Domains: Arrestin_C; (PF02752), Arrestin_N (PF00339)

## Associated metabolites
Calcium

## Gene Ontology
Process: neurological system process; sensory perception; system process; multicellular organismal process; biological regulation; regulation of biological process; regulation of cellular process; signal transduction

## References
PMID 15815621, PMID 9020843, PMID 3164688, PMID 9501883

Protein: S-arrestin (gene SAG, UniProt P10523, HMDBP02668, locus 2q37.1); also called 48 kDa protein, Retinal S-antigen, Rod photoreceptor arrestin, S-AG